MNXR163230: Uroporphyrinogen III transport out of chloroplast into the cytosol

Reaction: uroporphyrinogen III (MNXM414) [side 1] = uroporphyrinogen III (MNXM414) [side 2]
Mass and charge balanced. Transport between compartments.

The same reaction in each source database:
- BiGG UPPG3t_h (Uroporphyrinogen III transport out of chloroplast into the cytosol): Uroporphyrinogen III [cytosol] = Uroporphyrinogen III [chloroplast]
